Organism: Homo sapiens
Source: DIANA-TarBase

Experimentally supported targets (9):
AKAP11, EIF3A, MELTF, NAA30, POLL, PTGR3, RAB3D, SLC5A6, ZSWIM3

microRNA: hsa-miR-4802-5p
